# Transferred to 7.1.1.1
EC 1.6.1.5
Class: Oxidoreductases > Acting on NADH or NADPH > With NAD+ or NADP+ as acceptor

Comment:
- Transferred entry: proton-translocating NAD(P)+ transhydrogenase. Now EC 7.1.1.1 , proton-translocating NAD(P)+ transhydrogenase

History:
- EC 1.6.1.5 created 2015, deleted 2018
